Pathway: S-adenosyl-L-methionine biosynthesis
Organism: Salmonella enteritidis PT4 (strain P125109)

Class: Amino-acid biosynthesis

Sub-pathway: S-adenosyl-L-methionine from L-methionine
Step 1 of 1: S-adenosylmethionine synthase, gene metK (SEN2933), UniProt B5QY66, EC 2.5.1.6
  L-methionine + ATP + H2O = S-adenosyl-L-methionine + phosphate + diphosphate [RHEA:21080]
  Cofactors: Mg(2+), K(+)
  Location: Cytoplasm
  Evidence for the pathway: by sequence model
